MNXR195975: reaction in the MetaNetX namespace

Reaction: pelargonidin 3-O-beta-D-glucoside (MNXM1368463) = pelargonidin 3-O-(6-O-[(E)-caffeoyl]-beta-D-glucoside) 5-O-beta-D-glucoside (MNXM1371428)
Not balanced or not checked.
Compounds:
- pelargonidin 3-O-beta-D-glucoside (MNXM1368463; chebi:144778), C21H20O10, charge 0, SMILES [O-]C1=C2C=C(O[C@@H]3O[C@H](CO)[C@@H](O)[C@H](O)[C@H]3O)C(C3=CC=C(O)C=C3)=[O+]C2=CC(O)=C1
- pelargonidin 3-O-(6-O-[(E)-caffeoyl]-beta-D-glucoside) 5-O-beta-D-glucoside (MNXM1371428; chebi:58640), C36H36O18, charge 0, SMILES O=C(/C=C/C1=CC(O)=C(O)C=C1)OC[C@H]1O[C@@H](OC2=CC3=C(O[C@@H]4O[C@H](CO)[C@@H](O)[C@H](O)[C@H]4O)C=C([O-])C=C3[O+]=C2C2=CC=C(O)C=C2)[C@H](O)[C@@H](O)[C@@H]1O

The same reaction in each source database:
- KEGG R06798: Pelargonidin 3-O-glucoside <=> Pelargonidin 3-O-(6-caffeoyl-beta-D-glucoside) 5-O-beta-D-glucoside
